Organism: Bacillus subtilis 168
Source: SubtiWiki

Activated targets (25):
Operon rapF-phrF
  - rapF (BSU_37460), response regulator aspartate phosphatase
  - phrF (BSU_37470), phosphatase (RapF) regulator
- pel (BSU_07560), pectate lyase C
- phrE (BSU_25840), phosphatase (RapE) regulator
Operon rapI-phrI
  - rapI (BSU_05010), response regulator aspartate phosphatase
  - phrI (BSU_05020), phosphatase (RapI) regulator
Operon rapC-phrC
  - rapC (BSU_03770), response regulator aspartate phosphatase
  - phrC (BSU_03780), phosphatase (RapC) regulator / competence and sporulation stimulating factor (CSF)
Operon srfAA-srfAB-comS-srfAC-srfAD
  - srfAA (BSU_03480), surfactin synthetase / competence
  - srfAB (BSU_03490), surfactin synthetase / competence
  - comS (BSU_03500), antiadaptor protein (anti-MecA)
  - srfAC (BSU_03510), surfactin synthetase / competence
  - srfAD (BSU_03520), surfactin synthetase / competence
- ycxA (BSU_03530), unknown
- ywhH (BSU_37480), unknown
Operon rapE-phrE
  - rapE (BSU_25830), response regulator aspartate phosphatase
Operon fapR-plsX-fabD-fabG-acpA
  - fapR (BSU_15880), transcriptional repressor
  - plsX (BSU_15890), acyl-acyl carrier protein (ACP):phosphate acyltransferase
  - fabD (BSU_15900), malonyl CoA-acyl carrier protein transacylase
  - fabG (BSU_15910), beta-ketoacyl-acyl carrier protein reductase
  - acpA (BSU_15920), acyl carrier protein
- lutP (BSU_34190), lactate permease
Operon rapA-phrA
  - rapA (BSU_12430), response regulator aspartate phosphatase
  - phrA (BSU_12440), phosphatase (RapA) inhibitor
- degQ (BSU_31720), pleiotropic regulator

Regulon: comA regulon
two-component system response regulator
Regulator gene: two-component response quorum-sensing regulator
Function: regulation of genetic competence and quorum sensing
Locus: BSU_31680
